# Alternating hemiplegia of childhood
Organism: Homo sapiens
Source: DisGeNet, disease

Members (4):
- ATP1A2, ATP1A3, CACNA1A, SLC1A3